hsa-miR-770-5p
Homo sapiens, DIANA-TarBase

Experimentally supported targets (38):
- ERO1B (endoplasmic reticulum oxidoreductase 1 beta)
- YLPM1 (YLP motif containing 1)
- SPCS3 (signal peptidase complex subunit 3)
- SLC7A2 (solute carrier family 7 member 2)
- ZC3H12A (zinc finger CCCH-type containing 12A)
- TECPR1 (tectonin beta-propeller repeat containing 1)
- KLF6 (KLF transcription factor 6)
- ZNF208 (zinc finger protein 208)
- RAP1GDS1 (Rap1 GTPase-GDP dissociation stimulator 1)
- CCNK (cyclin K)
- RAI1 (retinoic acid induced 1)
- IPMK (inositol polyphosphate multikinase)
- ZSCAN30 (zinc finger and SCAN domain containing 30)
- MTA2 (metastasis associated 1 family member 2)
- FKBP5 (FKBP prolyl isomerase 5)
- DCP1A (decapping mRNA 1A)
- RECQL (RecQ like helicase)
- ATL3 (atlastin GTPase 3)
- MED24 (mediator complex subunit 24)
- DCUN1D3 (defective in cullin neddylation 1 domain containing 3)
- PHF20L1 (PHD finger protein 20 like 1)
- ETFDH (electron transfer flavoprotein dehydrogenase)
- HIPK1 (homeodomain interacting protein kinase 1)
- CTDP1 (CTD phosphatase 1)
- CHMP4B (charged multivesicular body protein 4B)
- TMEM108 (transmembrane protein 108)
- NUCKS1 (nuclear casein kinase and cyclin dependent kinase substrate 1)
- CCL28 (C-C motif chemokine ligand 28)
- NRBP1 (nuclear receptor binding protein 1)
- ROBO2 (roundabout guidance receptor 2)
- C1GALT1 (core 1 synthase, glycoprotein-N-acetylgalactosamine 3-beta-galactosyltransferase 1)
- PLCXD3 (phosphatidylinositol specific phospholipase C X domain containing 3)
- MAN1B1 (mannosidase alpha class 1B member 1)
- INTS6 (integrator complex subunit 6)
- ENAH (ENAH actin regulator)
- NBEA (neurobeachin)
- EML4 (EMAP like 4)
- FBXW7 (F-box and WD repeat domain containing 7)
